MNXR197455: reaction in the MetaNetX namespace

Reaction: (2Z)-2-hydroxypenta-2,4-dienoate (MNXM1364412) + H(+) (MNXM1) + butanoate (MNXM458) = 2-hydroxy-6-oxo-nona-2,4-dienoate (MNXM1368673) + H2O (WATER)
Mass and charge balanced.
Compounds:
- (2Z)-2-hydroxypenta-2,4-dienoate (MNXM1364412; chebi:67152), C5H5O3, charge -1, SMILES C=C/C=C(\O)C(=O)[O-]
- H(+) (MNXM1; mnx:PROTON), H, charge 1, SMILES [H+]
- butanoate (MNXM458; chebi:17968), C4H7O2, charge -1, SMILES CCCC(=O)[O-]
- 2-hydroxy-6-oxo-nona-2,4-dienoate (MNXM1368673; metacycM:CPD-14149), C9H11O4, charge -1, SMILES CCCC(=O)/C=C\C=C(/O)C(=O)[O-]
- H2O (WATER; mnx:WATER), H2O, charge 0, SMILES [H]O[H]
EC numbers: 3.7.1

The same reaction in each source database:
- MetaCyc RXN-13157: 2-hydroxy-6-oxo-nona-2,4-dienoate + H2O => butanoate + (2Z)-2-hydroxypenta-2,4-dienoate + H+
